N-tetracosanoyl-sphing-4-enine (cpd40342) in ModelSEED biochemistry

formula C42H83NO3, charge 0; SMILES CCCCCCCCCCCCC/C=C/[C@@H](O)[C@H](CO)NC(=O)CCCCCCCCCCCCCCCCCCCCCCC; InChIKey ZJVVOYPTFQEGPH-AUTSUKAISA-N

Synonyms: N-tetracosanoylsphingosine; C24 Cer; Cer(d18:1/24:0); Ceramide (d18:1/24:0); N-(tetracosanoyl)ceramide; N-(tetracosanoyl)sphing-4-enine; N-[(2S,3R,4E)-1,3-dihydroxyoctadec-4-en-2-yl]tetracosanamide; N-lignoceroylsphingosine

MetaCyc CPD-21994; ChEBI 72965

Formed in:
- Sphingoid + Lignoceroyl-CoA <=> CoA + H+ + N-tetracosanoyl-sphing-4-enine (rxn50610)
- H2O + N-(tetracosanoyl)-sphing-4-enine-1-phosphocholine => H+ + Phosphocholine + N-tetracosanoyl-sphing-4-enine (rxn52061)
Consumed in:
- H2O + N-tetracosanoyl-sphing-4-enine <=> Sphingoid + tetracosanoate (rxn51359)